SBML model, repository luiz-ladeira/reactome_to_celldesigner_converter: pathway_191273 (part 1 of 2)

Organism: Homo sapiens
Publication: PMID 16054061, PMID 1390320, PMID 12668600, PMID 11969204, PMID 3524618
Annotated as: Reactome R-ALL-70106, Reactome R-HSA-191273, GO:0006695

[Complex:species_9705595] Invalid miriam uri: https://www.guidetopharmacology.org/GRAC/LigandDisplayForward?ligandId=2955 [Complex:species_9705595] Invalid miriam uri: https://www.guidetopharmacology.org/GRAC/LigandDisplayForward?ligandId=2954 [Complex:species_9705595] Invalid miriam uri: https://www.guidetopharmacology.org/GRAC/LigandDisplayForward?ligandId=2960 [Complex:species_9705595] Invalid miriam uri: https://www.guidetopharmacology.org/GRAC/LigandDisplayForward?ligandId=2739 [Complex:species_9705595] Invalid miriam uri: https://www.guidetopharmacology.org/GRAC/LigandDisplayForward?ligandId=2950 [Complex:species_9705595] Invalid miriam uri: https://www.guidetopharmacology.org/GRAC/LigandDisplayForward?ligandId=2953 [Complex:species_9705595] Invalid miriam uri: https://www.guidetopharmacology.org/GRAC/LigandDisplayForward?ligandId=2949 [Complex:species_9705595] Invalid miriam uri: https://www.guidetopharmacology.org/GRAC/LigandDisplayForward?ligandId=2951 [Complex:species_9705595] Invalid miriam uri: https://www.guidetopharmacology.org/GRAC/LigandDisplayForward?ligandId=3035 [Complex:species_9717836] Invalid miriam uri: https://www.guidetopharmacology.org/GRAC/LigandDisplayForward?ligandId=3176 [Complex:species_9717836] Invalid miriam uri: https://www.guidetopharmacology.org/GRAC/LigandDisplayForward?ligandId=3059 [Complex:species_9717836] Invalid miriam uri: https://www.guidetopharmacology.org/GRAC/LigandDisplayForward?ligandId=7259 [Complex:species_9717836] Invalid miriam uri: https://www.guidetopharmacology.org/GRAC/LigandDisplayForward?ligandId=3141 [Complex:species_9717836] Invalid miriam uri: https://www.guidetopharmacology.org/GRAC/LigandDisplayForward?ligandId=3177 [Complex:species_9717836] Invalid miriam uri: https://www.guidetopharmacology.org/GRAC/LigandDisplayForward?ligandId=3164 [Drug:species_9717840] Invalid miriam uri: https://www.guidetopharmacology.org/GRAC/LigandDisplayForward?ligandId=3176 [Drug:species_9717840] Invalid miriam uri: https://www.guidetopharmacology.org/GRAC/LigandDisplayForward?ligandId=3059 [Drug:species_9717840] Invalid miriam uri: https://www.guidetopharmacology.org/GRAC/LigandDisplayForward?ligandId=7259 [Drug:species_9717840] Invalid miriam uri: https://www.guidetopharmacology.org/GRAC/LigandDisplayForward?ligandId=3141 [Drug:species_9717840] Invalid miriam uri: https://www.guidetopharmacology.org/GRAC/LigandDisplayForward?ligandId=3177 [Drug:species_9717840] Invalid miriam uri: https://www.guidetopharmacology.org/GRAC/LigandDisplayForward?ligandId=3164 [Drug:species_9705575] Invalid miriam uri: https://www.guidetopharmacology.org/GRAC/LigandDisplayForward?ligandId=2955 [Drug:species_9705575] Invalid miriam uri: https://www.guidetopharmacology.org/GRAC/LigandDisplayForward?ligandId=2954 [Drug:species_9705575] Invalid miriam uri: https://www.guidetopharmacology.org/GRAC/LigandDisplayForward?ligandId=2960 [Drug:species_9705575] Invalid miriam uri: https://www.guidetopharmacology.org/GRAC/LigandDisplayForward?ligandId=2739 [Drug:species_9705575] Invalid miriam uri: https://www.guidetopharmacology.org/GRAC/LigandDisplayForward?ligandId=2950 [Drug:species_9705575] Invalid miriam uri: https://www.guidetopharmacology.org/GRAC/LigandDisplayForward?ligandId=2953 [Drug:species_9705575] Invalid miriam uri: https://www.guidetopharmacology.org/GRAC/LigandDisplayForward?ligandId=2949 [Drug:species_9705575] Invalid miriam uri: https://www.guidetopharmacology.org/GRAC/LigandDisplayForward?ligandId=2951 [Drug:species_9705575] Invalid miriam uri: https://www.guidetopharmacology.org/GRAC/LigandDisplayForward?ligandId=3035 [Reaction:reaction_191323] Invalid miriam uri: https://www.rhea-db.org/rhea/10189 [Reaction:reaction_9755937] Invalid miriam uri: https://www.rhea-db.org/rhea/33919 [Reaction:reaction_8848215] Invalid miriam uri: https://www.rhea-db.org/rhea/21037 [Reaction:reaction_194674] Invalid miriam uri: https://www.rhea-db.org/rhea/18563 [Reaction:reaction_191380] Invalid miriam uri: https://www.rhea-db.org/rhea/17066 [Reaction:reaction_6807055] Invalid miriam uri: https://www.rhea-db.org/rhea/23984 [Reaction:reaction_194698] Invalid miriam uri: https://www.rhea-db.org/rhea/18561 [Reaction:reaction_191322] Invalid miriam uri: https://www.rhea-db.org/rhea/22409 [Reaction:reaction_191422] Invalid miriam uri: https://www.rhea-db.org/rhea/16342 [Reaction:reaction_9717834] Invalid miriam uri: https://www.rhea-db.org/rhea/22409 [Reaction:reaction_191303] Invalid miriam uri: https://www.rhea-db.org/rhea/19362 [Reaction:reaction_196417] Invalid miriam uri: https://www.rhea-db.org/rhea/36391 [Reaction:reaction_191402] Invalid miriam uri: https://www.rhea-db.org/rhea/22233 [Reaction:reaction_191382] Invalid miriam uri: https://www.rhea-db.org/rhea/23285 [Reaction:reaction_8952137] Invalid miriam uri: https://www.rhea-db.org/rhea/67969 [Reaction:reaction_191405] Invalid miriam uri: https://www.rhea-db.org/rhea/22673 [Reaction:reaction_195664] Invalid miriam uri: https://www.rhea-db.org/rhea/34003 [Reaction:reaction_196402] Invalid miriam uri: https://www.rhea-db.org/rhea/46740 [Reaction:reaction_6807064] Invalid miriam uri: https://www.rhea-db.org/rhea/36399 [Reaction:reaction_6807052] Invalid miriam uri: https://www.rhea-db.org/rhea/15283 [Reaction:reaction_9717830] Invalid miriam uri: https://www.rhea-db.org/rhea/19362 [Reaction:reaction_194632] Invalid miriam uri: https://www.rhea-db.org/rhea/33459 [Reaction:reaction_191414] Invalid miriam uri: https://www.rhea-db.org/rhea/23733 [Reaction:reaction_5250531] Invalid miriam uri: https://www.rhea-db.org/rhea/39747 [Reaction:reaction_191352] Invalid miriam uri: https://www.rhea-db.org/rhea/15991 [Reaction:reaction_195690] Invalid miriam uri: https://www.rhea-db.org/rhea/34000 [Reaction:reaction_191366] Invalid miriam uri: https://www.rhea-db.org/rhea/14621

Compartments: plasma_space_membrane (size 1) GO:0005886; nuclear_space_envelope (size 1) GO:0005635; endoplasmic_space_reticulum_space_membrane (size 1) GO:0005789; endoplasmic_space_reticulum_space_lumen (size 1) GO:0005788; cytosol (size 1) GO:0005829; default (size 1)

Species
- NAD_plus_ [cytosol]: symbol s_id_layout_154; simple molecule; initial 0; CHEBI:57540; Reactome R-ALL-29360. Name: NAD+ [cytosol] Reactome_ID: R-ALL-29360
- HMGCS1 [cytosol]: symbol s_id_layout_36; protein; initial 0; UniProt Q01581 HMGCS1; Reactome R-HSA-191329; Reactome R-CFA-191329; Reactome R-SCE-191329; Reactome R-BTA-191329; Reactome R-SSC-191329; Reactome R-GGA-191329; Reactome R-DME-191329. Name: HMGCS1 [cytosol] Reactome_ID: R-HSA-191329, R-CFA-191329, R-SCE-191329, R-BTA-191329, R-SSC-191329, R-GGA-191329, R-DME-191329, R-RNO-191329, R-DDI-191329, R-MMU-191329, R-SPO-191329, R-CEL-191329
- LBR [nuclear_space_envelope]: symbol s_id_layout_129; protein; initial 0; Reactome R-DRE-194637; Reactome R-CFA-194637; UniProt Q14739 LBR; Reactome R-HSA-194637; Reactome R-SSC-194637; Reactome R-RNO-194637; Reactome R-GGA-194637; Reactome R-XTR-194637. Name: LBR [nuclear envelope] Reactome_ID: R-DRE-194637, R-CFA-194637, R-HSA-194637, R-SSC-194637, R-RNO-194637, R-GGA-194637, R-XTR-194637, R-BTA-194637, R-SCE-194637, R-DDI-194637, R-SPO-194637, R-MMU-194637
- PPi [cytosol]: symbol s_id_layout_102; simple molecule; initial 0; CHEBI:33019; Reactome R-ALL-111294. Name: PPi [cytosol] Reactome_ID: R-ALL-111294
- Ac_minus_CoA [cytosol]: symbol s_id_layout_1475; simple molecule; initial 0; CHEBI:57288; Reactome R-ALL-76183. Name: Ac-CoA [cytosol] Reactome_ID: R-ALL-76183
- H2O [cytosol]: symbol s_id_layout_1448; simple molecule; initial 0; CHEBI:15377; Reactome R-ALL-29356. Name: H2O [cytosol] Reactome_ID: R-ALL-29356
- CYP51A1 [endoplasmic_space_reticulum_space_lumen]: symbol s_id_layout_112; protein; initial 0; UniProt Q16850 CYP51A1; Reactome R-MMU-194721; Reactome R-SSC-194721; Reactome R-RNO-194721; Reactome R-GGA-194721; Reactome R-SCE-194721; Reactome R-DRE-194721; Reactome R-BTA-194721. Name: CYP51A1 [endoplasmic reticulum membrane] Reactome_ID: R-MMU-194721, R-SSC-194721, R-RNO-194721, R-GGA-194721, R-SCE-194721, R-DRE-194721, R-BTA-194721, R-DDI-194721, R-CFA-194721, R-SPO-194721, R-HSA-194721
- HMGCR_space_dimer [endoplasmic_space_reticulum_space_lumen]: symbol s_id_layout_16; complex; initial 0; Reactome R-SSC-191277; Reactome R-RNO-191277; Reactome R-DRE-191277; Reactome R-CEL-191277; Reactome R-HSA-191277; Reactome R-SCE-191277; Reactome R-MMU-191277; Reactome R-SPO-191277. Name: HMGCR dimer [endoplasmic reticulum membrane] Reactome_ID: R-SSC-191277, R-RNO-191277, R-DRE-191277, R-CEL-191277, R-HSA-191277, R-SCE-191277, R-MMU-191277, R-SPO-191277, R-GGA-191277, R-DME-191277, R-CFA-191277, R-XTR-191277, R-DDI-191277, R-BTA-191277
- H_plus_ [cytosol]: symbol s_id_layout_137; simple molecule; initial 0; CHEBI:15378; Reactome R-ALL-70106. Name: H+ [cytosol] Reactome_ID: R-ALL-70106
- 14DMLANOL [endoplasmic_space_reticulum_space_lumen]: symbol s_id_layout_132; simple molecule; initial 0; CHEBI:18364; Reactome R-ALL-194633. Name: 14DMLANOL [endoplasmic reticulum membrane] Reactome_ID: R-ALL-194633
- CO2 [cytosol]: symbol s_id_layout_55; simple molecule; initial 0; Reactome R-ALL-113528; CHEBI:16526. Name: CO2 [cytosol] Reactome_ID: R-ALL-113528
- NADPH [cytosol]: symbol s_id_layout_168; simple molecule; initial 0; CHEBI:57783; Reactome R-ALL-29364. Name: NADPH [cytosol] Reactome_ID: R-ALL-29364
- NADP_plus_ [cytosol]: symbol s_id_layout_289; simple molecule; initial 0; CHEBI:58349; Reactome R-ALL-29366. Name: NADP+ [cytosol] Reactome_ID: R-ALL-29366
- ATP [cytosol]: symbol s_id_layout_92; simple molecule; initial 0; CHEBI:30616; Reactome R-ALL-113592. Name: ATP [cytosol] Reactome_ID: R-ALL-113592
- MVK_space_dimer [cytosol]: symbol s_id_layout_18; complex; initial 0; Reactome R-RNO-191285; Reactome R-CEL-191285; Reactome R-DDI-191285; Reactome R-SSC-191285; Reactome R-HSA-191285; Reactome R-SCE-191285; UniProt Q03426 MVK; Reactome R-BTA-191285. Name: MVK dimer [cytosol] Reactome_ID: R-RNO-191285, R-CEL-191285, R-DDI-191285, R-SSC-191285, R-HSA-191285, R-SCE-191285, R-BTA-191285, R-SPO-191285, R-DME-191285, R-MMU-191285, R-CFA-191285, R-DRE-191285, R-GGA-191285
- H_plus_ [nuclear_space_envelope]: symbol s_id_layout_125; simple molecule; initial 0; CHEBI:15378; Reactome R-ALL-194688. Name: H+ [nuclear envelope] Reactome_ID: R-ALL-194688
- NADP_plus_ [nuclear_space_envelope]: symbol s_id_layout_128; simple molecule; initial 0; CHEBI:18009; Reactome R-ALL-194668. Name: NADP+ [nuclear envelope] Reactome_ID: R-ALL-194668
- FAPP [cytosol]: symbol s_id_layout_28; simple molecule; initial 0; Reactome R-ALL-191385; CHEBI:175763. Name: FAPP [cytosol] Reactome_ID: R-ALL-191385
- MVD_space_dimer [cytosol]: symbol s_id_layout_54; complex; initial 0; Reactome R-SSC-191341; Reactome R-DRE-191341; Reactome R-CEL-191341; Reactome R-DDI-191341; Reactome R-RNO-191341; UniProt P53602 MVD; Reactome R-HSA-191341; Reactome R-SCE-191341. Name: MVD dimer [cytosol] Reactome_ID: R-SSC-191341, R-DRE-191341, R-CEL-191341, R-DDI-191341, R-RNO-191341, R-HSA-191341, R-SCE-191341, R-SPO-191341, R-MMU-191341, R-DME-191341, R-CFA-191341, R-XTR-191341, R-GGA-191341, R-BTA-191341
- HMGCR_space_dimer:statins [endoplasmic_space_reticulum_space_lumen]: symbol s_id_layout_1613; complex; initial 0; Reactome R-MMU-9705595; Reactome R-DME-9705595; Reactome R-RNO-9705595; Reactome R-CEL-9705595; Reactome R-BTA-9705595; Reactome R-HSA-9705595; Reactome R-XTR-9705595; Reactome R-SSC-9705595. Name: HMGCR dimer:statins [endoplasmic reticulum membrane] Reactome_ID: R-MMU-9705595, R-DME-9705595, R-RNO-9705595, R-CEL-9705595, R-BTA-9705595, R-HSA-9705595, R-XTR-9705595, R-SSC-9705595, R-SCE-9705595, R-CFA-9705595, R-DRE-9705595, R-DDI-9705595, R-GGA-9705595, R-SPO-9705595
- 4,4DMCHtOL [endoplasmic_space_reticulum_space_lumen]: symbol s_id_layout_111; simple molecule; initial 0; CHEBI:17813; Reactome R-ALL-194644. Name: 4,4DMCHtOL [endoplasmic reticulum membrane] Reactome_ID: R-ALL-194644
- 7_minus_dehydroCHOL [endoplasmic_space_reticulum_space_lumen]: symbol s_id_layout_335; simple molecule; initial 0; Reactome R-ALL-6807057; CHEBI:17759. Name: 7-dehydroCHOL [endoplasmic reticulum membrane] Reactome_ID: R-ALL-6807057
- MVA5P [cytosol]: symbol s_id_layout_19; simple molecule; initial 0; Reactome R-ALL-191296; CHEBI:58146. Name: MVA5P [cytosol] Reactome_ID: R-ALL-191296
- EBP [endoplasmic_space_reticulum_space_lumen]: symbol s_id_layout_259; protein; initial 0; Reactome R-RNO-195697; Reactome R-SSC-195697; Reactome R-DDI-195697; UniProt Q15125 EBP; Reactome R-DRE-195697; Reactome R-MMU-195697; Reactome R-CFA-195697; Reactome R-GGA-195697. Name: EBP [endoplasmic reticulum membrane] Reactome_ID: R-RNO-195697, R-SSC-195697, R-DDI-195697, R-DRE-195697, R-MMU-195697, R-CFA-195697, R-GGA-195697, R-HSA-195697, R-BTA-195697
- NADPH [nuclear_space_envelope]: symbol s_id_layout_124; simple molecule; initial 0; CHEBI:16474; Reactome R-ALL-194725. Name: NADPH [nuclear envelope] Reactome_ID: R-ALL-194725
- DHCR24 [endoplasmic_space_reticulum_space_lumen]: symbol s_id_layout_2141; protein; initial 0; Reactome R-SSC-196414; Reactome R-BTA-196414; Reactome R-RNO-196414; Reactome R-CEL-196414; Reactome R-DRE-196414; Reactome R-GGA-196414; Reactome R-CFA-196414; Reactome R-MMU-196414. Name: DHCR24 [endoplasmic reticulum membrane] Reactome_ID: R-SSC-196414, R-BTA-196414, R-RNO-196414, R-CEL-196414, R-DRE-196414, R-GGA-196414, R-CFA-196414, R-MMU-196414, R-HSA-196414, R-XTR-196414
- O2 [cytosol]: symbol s_id_layout_184; simple molecule; initial 0; CHEBI:15379; Reactome R-ALL-29368. Name: O2 [cytosol] Reactome_ID: R-ALL-29368
- ZYMSTNL [endoplasmic_space_reticulum_space_lumen]: symbol s_id_layout_319; simple molecule; initial 0; Reactome R-ALL-6807048; CHEBI:16608. Name: ZYMSTNL [endoplasmic reticulum membrane] Reactome_ID: R-ALL-6807048
- CHOL [endoplasmic_space_reticulum_space_lumen]: symbol s_id_layout_286; simple molecule; initial 0; CHEBI:16113; Reactome R-ALL-193384. Name: CHOL [endoplasmic reticulum membrane] Reactome_ID: R-ALL-193384
- DMAPP [cytosol]: symbol s_id_layout_33; simple molecule; initial 0; CHEBI:16057; Reactome R-ALL-191324. Name: DMAPP [cytosol] Reactome_ID: R-ALL-191324
- ADP [cytosol]: symbol s_id_layout_56; simple molecule; initial 0; CHEBI:456216; Reactome R-ALL-29370. Name: ADP [cytosol] Reactome_ID: R-ALL-29370
- ARV1 [endoplasmic_space_reticulum_space_lumen]: symbol s_id_layout_317; protein; initial 0; Reactome R-SCE-5216144; Reactome R-SSC-5216144; Reactome R-DDI-5216144; UniProt Q9H2C2 ARV1; Reactome R-CFA-5216144; Reactome R-MMU-5216144; Reactome R-DRE-5216144; Reactome R-SPO-5216144. Name: ARV1 [endoplasmic reticulum membrane] Reactome_ID: R-SCE-5216144, R-SSC-5216144, R-DDI-5216144, R-CFA-5216144, R-MMU-5216144, R-DRE-5216144, R-SPO-5216144, R-GGA-5216144, R-CEL-5216144, R-HSA-5216144, R-XTR-5216144, R-RNO-5216144, R-DME-5216144, R-PFA-5216144, R-BTA-5216144
- Pi [cytosol]: symbol s_id_layout_52; simple molecule; initial 0; CHEBI:43474; Reactome R-ALL-29372. Name: Pi [cytosol] Reactome_ID: R-ALL-29372
- SC5D [endoplasmic_space_reticulum_space_lumen]: symbol s_id_layout_346; protein; initial 0; Reactome R-BTA-195662; Reactome R-SCE-195662; Reactome R-HSA-195662; Reactome R-CFA-195662; Reactome R-SSC-195662; Reactome R-XTR-195662; Reactome R-SPO-195662; Reactome R-RNO-195662. Name: SC5D [endoplasmic reticulum membrane] Reactome_ID: R-BTA-195662, R-SCE-195662, R-HSA-195662, R-CFA-195662, R-SSC-195662, R-XTR-195662, R-SPO-195662, R-RNO-195662, R-MMU-195662, R-DRE-195662, R-GGA-195662
- NSDHL [endoplasmic_space_reticulum_space_lumen]: symbol s_id_layout_157; protein; initial 0; Reactome R-BTA-194707; Reactome R-CFA-194707; Reactome R-SPO-194707; Reactome R-HSA-194707; Reactome R-SSC-194707; Reactome R-RNO-194707; Reactome R-GGA-194707; Reactome R-DRE-194707. Name: NSDHL [endoplasmic reticulum membrane] Reactome_ID: R-BTA-194707, R-CFA-194707, R-SPO-194707, R-HSA-194707, R-SSC-194707, R-RNO-194707, R-GGA-194707, R-DRE-194707, R-CEL-194707, R-DDI-194707, R-MMU-194707, R-SCE-194707
- HSD17B7 [endoplasmic_space_reticulum_space_lumen]: symbol s_id_layout_295; protein; initial 0; Reactome R-BTA-3006223; Reactome R-DRE-3006223; Reactome R-RNO-3006223; UniProt P56937 HSD17B7; Reactome R-HSA-3006223; Reactome R-MMU-3006223; Reactome R-SSC-3006223; Reactome R-GGA-3006223. Name: HSD17B7 [endoplasmic reticulum membrane] Reactome_ID: R-BTA-3006223, R-DRE-3006223, R-RNO-3006223, R-HSA-3006223, R-MMU-3006223, R-SSC-3006223, R-GGA-3006223, R-CFA-3006223
- DHCR7 [endoplasmic_space_reticulum_space_lumen]: symbol s_id_layout_278; protein; initial 0; Reactome R-BTA-196423; Reactome R-RNO-196423; Reactome R-CEL-196423; Reactome R-SSC-196423; UniProt Q9UBM7 DHCR7; Reactome R-DRE-196423; Reactome R-MMU-196423; Reactome R-CFA-196423. Name: DHCR7 [endoplasmic reticulum membrane] Reactome_ID: R-BTA-196423, R-RNO-196423, R-CEL-196423, R-SSC-196423, R-DRE-196423, R-MMU-196423, R-CFA-196423, R-GGA-196423, R-HSA-196423, R-XTR-196423
- CoA_minus_SH [cytosol]: symbol s_id_layout_51; simple molecule; initial 0; CHEBI:57287; Reactome R-ALL-76194. Name: CoA-SH [cytosol] Reactome_ID: R-ALL-76194
- IPPP [cytosol]: symbol s_id_layout_99; simple molecule; initial 0; Reactome R-ALL-191362; CHEBI:128769. Name: IPPP [cytosol] Reactome_ID: R-ALL-191362
- ZYMOL [endoplasmic_space_reticulum_space_lumen]: symbol s_id_layout_249; simple molecule; initial 0; CHEBI:18252; Reactome R-ALL-194691. Name: ZYMOL [endoplasmic reticulum membrane] Reactome_ID: R-ALL-194691
- 4,4DMCHtOL [nuclear_space_envelope]: symbol s_id_layout_126; simple molecule; initial 0; CHEBI:17813; Reactome R-ALL-194681. Name: 4,4DMCHtOL [nuclear envelope] Reactome_ID: R-ALL-194681
- holo_minus_FDPS_space_dimer [cytosol]: symbol s_id_layout_1728; complex; initial 0; Reactome R-CEL-981570; Reactome R-RNO-981570; Reactome R-SSC-981570; Reactome R-DDI-981570; Reactome R-DRE-981570; Reactome R-GGA-981570; Reactome R-HSA-981570; Reactome R-CFA-981570. Name: holo-FDPS dimer [cytosol] Reactome_ID: R-CEL-981570, R-RNO-981570, R-SSC-981570, R-DDI-981570, R-DRE-981570, R-GGA-981570, R-HSA-981570, R-CFA-981570, R-PFA-981570, R-DME-981570, R-SPO-981570, R-MMU-981570, R-SCE-981570
- MSMO1 [endoplasmic_space_reticulum_space_lumen]: symbol s_id_layout_144; protein; initial 0; Reactome R-DRE-194648; Reactome R-CFA-194648; Reactome R-HSA-194648; Reactome R-SSC-194648; Reactome R-RNO-194648; Reactome R-GGA-194648; Reactome R-XTR-194648; Reactome R-BTA-194648. Name: MSMO1 [endoplasmic reticulum membrane] Reactome_ID: R-DRE-194648, R-CFA-194648, R-HSA-194648, R-SSC-194648, R-RNO-194648, R-GGA-194648, R-XTR-194648, R-BTA-194648, R-SCE-194648, R-DDI-194648, R-SPO-194648, R-MMU-194648
- bHMG_minus_CoA [cytosol]: symbol s_id_layout_32; simple molecule; initial 0; Reactome R-ALL-191374; CHEBI:43074. Name: bHMG-CoA [cytosol] Reactome_ID: R-ALL-191374
- LSS [endoplasmic_space_reticulum_space_lumen]: symbol s_id_layout_21; protein; initial 0; Reactome R-DDI-191371; Reactome R-RNO-191371; Reactome R-SSC-191371; UniProt P48449 LSS; Reactome R-XTR-191371; Reactome R-MMU-191371; Reactome R-SCE-191371; Reactome R-BTA-191371. Name: LSS [endoplasmic reticulum membrane] Reactome_ID: R-DDI-191371, R-RNO-191371, R-SSC-191371, R-XTR-191371, R-MMU-191371, R-SCE-191371, R-BTA-191371, R-HSA-191371, R-CFA-191371, R-SPO-191371, R-GGA-191371, R-DRE-191371
- NADH [cytosol]: symbol s_id_layout_189; simple molecule; initial 0; Reactome R-ALL-73473; CHEBI:57945. Name: NADH [cytosol] Reactome_ID: R-ALL-73473
- 7dhDESOL [endoplasmic_space_reticulum_space_lumen]: symbol s_id_layout_264; simple molecule; initial 0; CHEBI:27910; Reactome R-ALL-195655. Name: 7dhDESOL [endoplasmic reticulum membrane] Reactome_ID: R-ALL-195655
- holo_minus_FDPS_space_dimer:NBPs [cytosol]: symbol s_id_layout_2134; complex; initial 0; Reactome R-PFA-9717836; Reactome R-MMU-9717836; Reactome R-DRE-9717836; Reactome R-SPO-9717836; Reactome R-SCE-9717836; Reactome R-CEL-9717836; Reactome R-DME-9717836; Reactome R-SSC-9717836. Name: holo-FDPS dimer:NBPs [cytosol] Reactome_ID: R-PFA-9717836, R-MMU-9717836, R-DRE-9717836, R-SPO-9717836, R-SCE-9717836, R-CEL-9717836, R-DME-9717836, R-SSC-9717836, R-CFA-9717836, R-HSA-9717836, R-GGA-9717836, R-DDI-9717836, R-RNO-9717836
- PSQPP [cytosol]: symbol s_id_layout_59; simple molecule; initial 0; Reactome R-ALL-191265; CHEBI:15442. Name: PSQPP [cytosol] Reactome_ID: R-ALL-191265
- PMVK [cytosol]: symbol s_id_layout_60; protein; initial 0; Reactome R-CFA-191348; Reactome R-HSA-191348; Reactome R-DRE-191348; UniProt Q15126 PMVK; Reactome R-GGA-191348; Reactome R-RNO-191348; Reactome R-BTA-191348; Reactome R-DME-191348. Name: PMVK [cytosol] Reactome_ID: R-CFA-191348, R-HSA-191348, R-DRE-191348, R-GGA-191348, R-RNO-191348, R-BTA-191348, R-DME-191348, R-CEL-191348, R-MMU-191348, R-SSC-191348
- CHdOL [endoplasmic_space_reticulum_space_lumen]: symbol s_id_layout_258; simple molecule; initial 0; Reactome R-ALL-195691; CHEBI:16290. Name: CHdOL [endoplasmic reticulum membrane] Reactome_ID: R-ALL-195691
- statins [cytosol]: symbol s_id_layout_1612; drug; initial 0; Reactome R-ALL-9705575. Name: statins [cytosol] Reactome_ID: R-ALL-9705575
- NBPs [cytosol]: symbol s_id_layout_2133; drug; initial 0; Reactome R-ALL-9717840. Name: NBPs [cytosol] Reactome_ID: R-ALL-9717840
- SQNE [cytosol]: symbol s_id_layout_63; simple molecule; initial 0; CHEBI:15440; Reactome R-ALL-191269. Name: SQNE [cytosol] Reactome_ID: R-ALL-191269
- MVA [cytosol]: symbol s_id_layout_58; simple molecule; initial 0; CHEBI:36464; Reactome R-ALL-191424. Name: MVA [cytosol] Reactome_ID: R-ALL-191424
- presqualene_space_monophosphate [cytosol]: symbol s_id_layout_1425; simple molecule; initial 0; CHEBI:134117; Reactome R-ALL-8952135. Name: presqualene monophosphate [cytosol] Reactome_ID: R-ALL-8952135
- ACAT2_space_tetramer [cytosol]: symbol s_id_layout_668; complex; initial 0; Reactome R-MMU-8848217; Reactome R-SPO-8848217; Reactome R-PFA-8848217; Reactome R-DME-8848217; Reactome R-RNO-8848217; Reactome R-DDI-8848217; Reactome R-DRE-8848217; Reactome R-CFA-8848217. Name: ACAT2 tetramer [cytosol] Reactome_ID: R-MMU-8848217, R-SPO-8848217, R-PFA-8848217, R-DME-8848217, R-RNO-8848217, R-DDI-8848217, R-DRE-8848217, R-CFA-8848217, R-GGA-8848217, R-SCE-8848217, R-SSC-8848217, R-HSA-8848217, R-XTR-8848217, R-BTA-8848217
- IDI1_space_or_space_2 [cytosol]: symbol s_id_layout_34; complex; initial 0; Reactome R-SSC-191397; Reactome R-DDI-191397; UniProt Q13907 IDI1; Reactome R-RNO-191397; Reactome R-CEL-191397; Reactome R-HSA-191397; UniProt Q9BXS1 IDI2; Reactome R-SCE-191397. Name: IDI1 or 2 [cytosol] Reactome_ID: R-SSC-191397, R-DDI-191397, R-RNO-191397, R-CEL-191397, R-HSA-191397, R-SCE-191397, R-DME-191397, R-SPO-191397, R-MMU-191397, R-CFA-191397, R-XTR-191397, R-GGA-191397, R-BTA-191397
- 4CZYMOL [endoplasmic_space_reticulum_space_lumen]: symbol s_id_layout_176; simple molecule; initial 0; CHEBI:63844; Reactome R-ALL-194657. Name: 4CZYMOL [endoplasmic reticulum membrane] Reactome_ID: R-ALL-194657
- 14DMLANOL [nuclear_space_envelope]: symbol s_id_layout_127; simple molecule; initial 0; CHEBI:18364; Reactome R-ALL-194704. Name: 14DMLANOL [nuclear envelope] Reactome_ID: R-ALL-194704
- HCOOH [cytosol]: symbol s_id_layout_110; simple molecule; initial 0; CHEBI:15740; Reactome R-ALL-29460. Name: HCOOH [cytosol] Reactome_ID: R-ALL-29460
- ACA_minus_CoA [cytosol]: symbol s_id_layout_31; simple molecule; initial 0; CHEBI:57286; Reactome R-ALL-191293. Name: ACA-CoA [cytosol] Reactome_ID: R-ALL-191293